Reaction: IDP phosphohydrolase
KEGG reaction R00961
Also called: inosine diphosphate phosphatase

## Equation
IDP + H2O <=> IMP + Orthophosphate

## Compounds
- H2O (C00001, H2O)
- Orthophosphate (C00009, H3PO4)
- IDP (C00104, C10H14N4O11P2)
- IMP (C00130, C10H13N4O8P)

## Substrate-product pairs
- IDP / IMP (RC00002)

## Pathways
- Purine metabolism (map00230)
- Metabolic pathways (map01100)
- Nucleotide metabolism (map01232)

## Enzymes
- apyrase (EC 3.6.1.5)
- nucleoside diphosphate phosphatase (EC 3.6.1.6)
- inosine diphosphate phosphatase (EC 3.6.1.64)

## Orthologs
- apyrase (ENTPD1_3_8, CD39, K01510): human ENTPD8, ENTPD1, ENTPD3; Arabidopsis AT1G14230, AT1G14240, AT1G14250, AT2G02970
- ectonucleoside triphosphate diphosphohydrolase 5/6 (ENTPD5_6, K01511): human ENTPD6, ENTPD5
- soluble calcium-activated nucleotidase 1 (CANT1, K12304): human CANT1
- ectonucleoside triphosphate diphosphohydrolase 4 (ENTPD4, LALP70, K12305): human ENTPD4
- apyrase (APY, K14641): Arabidopsis APY1, APY2
- Golgi apyrase (YND1, K14642): budding yeast YND1
- U8 snoRNA-decapping enzyme (NUDT16, K16855): human NUDT16

## Cross-references
- RHEA: 35210
